PXMP2: pathway-derived functional interactions
Reactome functional interaction network. Organism: Homo sapiens.

PXMP2 is functionally linked, without direction, to [same complex, shared input] PEX19, PEX3.